Regulon: YtrA regulon
Organism: Bacillus amyloliquefaciens FZB42
Source: RegPrecise 3
Regulator type: Transcription factor
Regulation mode: repressor
Size: 7 genes in 1 operons
Method: comparative genomics reconstruction; positions are relative to the first gene's start codon
Biological process: Ramoplanin resistance
Effector: Ramoplanin
Regulator family: GntR/Others
Regulator locus tag: RBAM_027400
Regulog: YtrA - Bacillales

Regulated operons:
- ytrA-ytrB-ytrC-ytrC-ytrC-ytrE-ytrF. Site: TGTACTACTTGATGTAATACA at -238 (score 6.7). Genes: ytrA (RBAM_027400): Transcriptional regulator, GntR family; ytrB (RBAM_027390): ABC-type multidrug transport system, ATPase component; ytrC (RBAM_027380): ABC-type multidrug transport system, permease component; ytrC (RBAM_027370): ABC-type multidrug transport system, permease component; ytrC (RBAM_027360): ABC-type multidrug transport system, permease component; ytrE (RBAM_027350): ABC transporter, ATP-binding protein; ytrF (RBAM_027340): ABC transporter, permease protein.
